Modulation and Regulation of Canonical Transient Receptor Potential 3 (TRPC3) Channels
Modulation and Regulation of Canonical Transient Receptor Potential 3 (TRPC3) Channels. Bethan A. Cole, et al. Cells. 2023 Sep;12(18):2215. PMC10526463, F3

The mGluR1-TRPC3 signalling pathway in cerebellar Purkinje cells and spinocerebellar ataxia. Schematic diagram showing the downstream signalling cascade following metabotropic glutamate receptor type 1 (mGluR1) activation by glutamate (Glu) at Purkinje cell synapses. Glu released from granule cell parallel fibres binds mGluR1, which is coupled to Gαq, expressed on the Purkinje cell postsynaptic membrane. This activates phospholipase C beta (PLCβ) to produce inositol 1,4,5-trisphosphate (IP3) and diacylglycerol (DAG). IP3 activates inositol trisphosphate receptor (IP3R) in the endoplasmic reticulum to trigger Ca2+ release. DAG directly binds and activates TRPC3, resulting in Ca2+ influx. DAG and Ca2+ activate protein kinase C gamma (PKCƴ), which inhibits TRPC3 via phosphorylation. Human mutations in genes associated with different parts of the signalling cascade cause distinct spinocerebellar ataxia (SCA) subtypes as indicated in green boxes. SCA1 and 2, two of the most common SCAs, are caused by polyglutamine repeat expansions in Atxn1 and Atxn2 genes, respectively. The expanded genes have been associated both with reduced IP3R expression and increased sensitivity to activation by IP3 []. GLSP Gillespie syndrome. Figure created with BioRender.com.

Candidate Homo sapiens genes, from OCR of the figure and alias matching: GRM1, SPTBN2, GNAQ, PLCB1, PLCB2, PLCB3, PLCB4, CASP3, ATXN1, LY6E, ATXN2, TRPC3, PRKCG, ITPR1, ITPR3
